Hoxa3 (MGI:MGI:96175)
GO-CAM causal activity model. Organism: Mus musculus.

Annotated activities:
- Hoxa3 acts causally upstream of or within embryonic skeletal system morphogenesis (results in morphogenesis of cricoid cartilage) [genetic interaction: PMID 9441667]
- Hoxa3 acts causally upstream of or within anterior/posterior pattern specification (occurs in cervical vertebral cartilage condensation) [genetic interaction: PMID 7913519]
- Hoxa3 acts causally upstream of or within embryonic skeletal system morphogenesis (results in morphogenesis of exoccipital bone) [genetic interaction: PMID 9441667]
- Hoxa3 acts causally upstream of or within thymus development (results in development of thymus primordium) [genetic interaction: PMID 11476574]
- Hoxa3 acts causally upstream of or within animal organ formation (results in formation of anatomical entity thymus primordium) [mutant phenotype: PMID 7635047]
- Hoxa3 acts causally upstream of or within blood vessel remodeling [mutant phenotype: PMID 15714286]
- Hoxa3 acts causally upstream of or within thymus development (results in development of thymus) [genetic interaction: PMID 9520319]
- Hoxa3 acts causally upstream of or within embryonic skeletal system development (results in development of C2 vertebral cartilage condensation) [genetic interaction: PMID 7913519]
- Hoxa3 acts causally upstream of or within specification of animal organ position [genetic interaction: PMID 9520319]
- Hoxa3 acts causally upstream of or within parathyroid gland development (results in development of 3rd branchial pouch) [genetic interaction: PMID 11476574]
- Hoxa3 acts causally upstream of or within embryonic skeletal system morphogenesis (results in morphogenesis of hyoid) [genetic interaction: PMID 9441667]
- Hoxa3 acts causally upstream of or within anterior/posterior pattern specification (occurs in cervical vertebra) [genetic interaction: PMID 9441667]
- Hoxa3 acts causally upstream of or within embryonic skeletal system morphogenesis (results in morphogenesis of basioccipital bone) [genetic interaction: PMID 9441667]
- Hoxa3 acts causally upstream of or within cartilage development (results in development of hyoid) [genetic interaction: PMID 9441667]
- Hoxa3 acts causally upstream of or within thyroid gland development (results in development of thyroid primordium) [mutant phenotype: PMID 7635047]
- Hoxa3 acts causally upstream of or within embryonic skeletal system morphogenesis (results in morphogenesis of C1 vertebra) [genetic interaction: PMID 9441667]
- Hoxa3 acts causally upstream of or within animal organ morphogenesis [mutant phenotype: PMID 15100241]
- Hoxa3 acts causally upstream of or within embryonic skeletal system morphogenesis (results in morphogenesis of thyroid cartilage) [genetic interaction: PMID 9441667]
- Hoxa3 acts causally upstream of or within cartilage development (results in development of cricoid cartilage) [genetic interaction: PMID 9441667]
- Hoxa3 acts causally upstream of or within cartilage development (results in development of thyroid cartilage) [genetic interaction: PMID 9441667]
- Hoxa3 acts causally upstream of or within positive regulation of cell population proliferation [mutant phenotype: PMID 15714286]
- Hoxa3 acts causally upstream of or within thyroid gland development (results in development of thyroid gland lobe) [mutant phenotype: PMID 9520319]
- Hoxa3 acts causally upstream of or within embryonic skeletal system morphogenesis (results in morphogenesis of supraoccipital bone) [genetic interaction: PMID 9441667]
- Hoxa3 acts causally upstream of or within glossopharyngeal nerve morphogenesis (results in morphogenesis of glossopharyngeal nerve) [genetic interaction: PMID 9441667]
- Hoxa3 acts causally upstream of or within embryonic skeletal system development (results in development of C1 vertebral cartilage condensation) [genetic interaction: PMID 7913519]
- Hoxa3 acts causally upstream of or within embryonic skeletal system morphogenesis (results in morphogenesis of C2 vertebra) [genetic interaction: PMID 9441667]